An enzyme class
Reactions measured:
- NAD+ + H+ + 2 Reduced ferredoxin <-> NADH + 2 Oxidized ferredoxin

EC 1.18.1.3, ferredoxin---NAD+ reductase (SABIO-RK enzyme)
Other names: ferredoxin:NAD+ oxidoreductase; ferredoxin-nicotinamide adenine dinucleotide reductase; ferredoxin reductase (ambiguous); NAD+-ferredoxin reductase; NADH-ferredoxin oxidoreductase; reductase, reduced nicotinamide adenine dinucleotide-ferredoxin; ferredoxin-NAD+ reductase; NADH-ferredoxin reductase; NADH2-ferredoxin oxidoreductase; NADH flavodoxin oxidoreductase; NADH-ferredoxin NAP reductase (component of naphthalene dioxygenase multicomponent enzyme system); ferredoxin-linked NAD+ reductase; NADH-ferredoxin TOL reductase (component of toluene dioxygenase); ferredoxin---NAD reductase
Class: Oxidoreductases > Acting on reduced ferredoxin as donor > With NAD(+) or NADP(+) as acceptor